Class: protein

Ligands:
GNE-7883 (inhibitor, binding; pIC50 8.0; human; PMID 37277530)
IAG933 (inhibitor, binding; human; PMID 38565920)

Target: TEA domain transcription factor 2
Family: TEAD (transcriptional enhanced associate domain) transcription factors
Genes: human TEAD2; mouse Tead2; rat Tead2